Myelin-proteolipids (cpd27546) in ModelSEED biochemistry

Synonyms: [myelin proteolipid]

MetaCyc Myelin-proteolipids

Consumed in:
- Palmitoyl-CoA + Myelin-proteolipids <=> CoA + Palmitoyl-Myelin-proteolipids (rxn17444, EC 2.3.1.100)
- Palmitoyl-CoA + Myelin-proteolipids <=> CoA (rxn46911, EC 2.3.1.100)